Pathway figure: Recently, Zhang et al
Paper: Transition Metal-Mediated Synthesis of Monocyclic Aromatic Heterocycles. Anton V. Gulevich, et al. Chem Rev. ;113(5):3084-3213. PMC3650130, S85
Possible Homo sapiens genes, matched automatically to the figure's text: ATM, ALK, AR

Caption: Recently, Zhang et al. also developed the Rh(I)-catalyzed cycloisomerization/carbonylation cascade transformation of 1-(1-alkynyl) cyclopropyl ketones 2-304 into the corresponding polysubstituted furans 2-307. Mechanistically, this reaction begins with a regioselective oxidative addition of the Rh(I) complex into the C1–C2 bond of a cyclopropane to generate rhodacyclobutane 2-305 that undergoes cyclization into a fused furan-derived rhodacyclopentane 2-306. Subsequent carbonylation and reductive elimination of the Rh(I) catalyst processes gives furan 2-307 (). Using this method, a variety of substituted C3–C4-fused bicyclic furans bearing different functional groups could be obtained in good to excellent yields. Interestingly, the configuration of a substituted cyclopropane ring dramatically affects the reaction pathway. Thus, the cycloisomerization of (1R*,2R*)-trans-2-304 yields normal carbonylation products 2-307, whereas the reaction of (1R*,2S*)-cis isomers 2-308 produces C3-allyl-substituted furan 2-311. Apparently, in the latter case, the initially formed rhodacyclobutane 2-309 undergoes β-hydride elimination/reductive elimination to produce allenyl ketone 2-310. A subsequent Rh(I)-catalyzed cycloisomerization of 2-310 gives furan 2-311 ().
